Organism: Arabidopsis thaliana
Source: PlantGSEA

Genes (28):
GSTU21, GSTU22, GSTU4, GSTU3, GSTU18, GSTU2, GSTU6, GSTU15, GSTU11, GSTU28, GSTU20, ERD9, GSTU23, GSTU10, GSTU27, GSTU5, GSTU19, GSTU24, GSTU14, GSTU13, GSTU8, GSTU12, GSTU7, GSTU1, GSTU16,
GSTU25, GSTU9, GSTU26

Glutathione S-transferase Family ,Tau family

Gene set: GLUTATHIONE_S-TRANSFERASE_FAMILY_TAU_FAMILY
Members of the GST gene family were identified on the basis of sequence homology to known GSTs. Protein sequences of approximately ten known GSTs were used as queries to identify Arabidopsis GSTs using BLAST. These new putative GSTs were then used as queries until no new sequences were identified. The 53 GSTs were subdivided into 7 groups based on phylogenetic analysis and intro:exon structure.
Collection: TAIR Gene Family
